EC 1.3.1.71: Delta(24(24(1)))-sterol reductase

Other names: C-24(28) sterol reductase; sterol Delta(24(28))-methylene reductase; sterol Delta(24(28))-reductase
Class: Oxidoreductases (EC 1.-.-.-) > Acting on the CH-CH group of donors (EC 1.3.-.-) > With NAD(+) or NADP(+) as acceptor (EC 1.3.1.-)
Reaction catalysed:
- ergosterol + NADP(+) = ergosta-5,7,22,24(28)-tetraen-3beta-ol + NADPH + H(+)
Rhea reactions: ergosterol + NADP(+) = ergosta-5,7,22,24(28)-tetraen-3beta-ol + NADPH + H(+) (RHEA:18501)
Comments:
- Acts on a range of steroids with a 24(24(1))-double bond.
Pathways recorded on its proteins:
- Steroid metabolism; ergosterol biosynthesis (4)
- Steroid metabolism; ergosterol biosynthesis; ergosterol from zymosterol (2)

Swiss-Prot proteins (6 in 5 organisms):
- Aspergillus fumigatus (strain ATCC MYA-4609 / CBS 101355 / FGSC A1100 / Af293) (Neosartorya fumigata): erg4A (Q4WW43), erg4B (Q4WJ59)
- Candida albicans (strain SC5314 / ATCC MYA-2876) (Yeast): ERG4 (A0A1D8PJ25)
- Gibberella zeae (strain ATCC MYA-4620 / CBS 123657 / FGSC 9075 / NRRL 31084 / PH-1) (Wheat head blight fungus) (Fusarium graminearum): ERG4 (I1RZZ3)
- Saccharomyces cerevisiae (strain ATCC 204508 / S288c) (Baker's yeast): ERG4 (P25340)
- Schizosaccharomyces pombe (strain 972 / ATCC 24843) (Fission yeast): sts1 (P36209)
